TAF1C (TATA box binding protein (TBP)-associated factor, RNA polymerase I, C, 110kDa)
Signalling relations curated in SPIKE. Organism: Homo sapiens.

- Member of: RNA Polymerase I (complex); SL1 (complex)
- Upstream: ATM regulates (effect not stated) TAF1C by phosphorylation [Matsuoka 2007, PMID 17525332]
- Interacts with: TBP (IP) [PMID 16713569, 17268553]; TP53 (IP) [PMID 16713569]; TAF1A (IP) [PMID 16713569]; TAF1B (IP) [PMID 16713569, 17318177]; SET (IP) [PMID 17318177]; TAF12 (IP) [PMID 17268553]